Pla2g4f (MGI:MGI:2685493)
GO-CAM causal activity model. Organism: Mus musculus.

Annotated activities:
- Pla2g4f has A2-type glycerophospholipase activity; occurs in fibroblast [direct assay: PMID 17293613]
- Pla2g4f has A2-type glycerophospholipase activity [direct assay: PMID 15866882]
- Pla2g4f acts causally upstream of or within arachidonate secretion [direct assay: PMID 17293613]
- Pla2g4f acts causally upstream of or within cellular response to antibiotic [direct assay: PMID 17293613]
- Pla2g4f acts causally upstream of or within fatty acid transport [direct assay: PMID 17293613]
- Pla2g4f acts causally upstream of or within obsolete cellular response to organic cyclic compound [direct assay: PMID 17293613]
- Pla2g4f acts causally upstream of or within prostaglandin biosynthetic process [direct assay: PMID 17293613]
- Pla2g4f has phosphatidylcholine lysophospholipase A1 activity; occurs in fibroblast [direct assay: PMID 17293613]
Other statements:
- Pla2g4f (located in cytoplasm) [direct assay: PMID 15866882]
- Pla2g4f (located in cytosol (part of fibroblast)) [direct assay: PMID 17293613]
- Pla2g4f (located in ruffle membrane (part of fibroblast)) [direct assay: PMID 17293613]
- Pla2g4f (located in vesicle (part of fibroblast)) [direct assay: PMID 17293613]